MNXR204595: reaction in the MetaNetX namespace

Reaction: D-glucuronate (MNXM1105765) + digoxin (MNXM1137715) + H(+) (MNXM1) = Digoxin 16-Glucuronide (MNXM1560590) + H2O (WATER)
Mass and charge balanced.
Compounds:
- D-glucuronate (MNXM1105765; chebi:58720), C6H9O7, charge -1, SMILES O=C([O-])[C@H]1OC(O)[C@H](O)[C@@H](O)[C@@H]1O
- digoxin (MNXM1137715; chebi:145795), C41H63O14, charge -1, SMILES C[C@H]1O[C@@H](O[C@H]2[C@@H](O)C[C@H](O[C@H]3[C@@H](O)C[C@H](O[C@H]4CC[C@@]5(C)[C@H](CC[C@@H]6[C@@H]5C[C@@H](O)[C@]5(C)[C@@H](C7=CC(=O)O[CH-]7)CC[C@]65O)C4)O[C@@H]3C)O[C@@H]2C)C[C@H](O)[C@@H]1O
- H(+) (MNXM1; mnx:PROTON), H, charge 1, SMILES [H+]
- Digoxin 16-Glucuronide (MNXM1560590; vmhM:digoxin_glc), C47H71O20, charge -1, SMILES CC1OC(OC2CCC3(C)C(CCC4C3CC(O)C3(C)C(C5=CC(=O)OC5)CCC43O)C2)CC(O)C1OC1CC(O)C(OC2CC(O)C(OC3OC(C(=O)[O-])C(O)C(O)C3O)C(C)O2)C(C)O1
- H2O (WATER; mnx:WATER), H2O, charge 0, SMILES [H]O[H]

The same reaction in each source database:
- VMH DIGOXIN_GLC_GLCAASE: Water + Digoxin 16-Glucuronide => h + D-glucuronate + Digoxin
- VMH DIGOXIN_GLC_GLCAASEe: Water + Digoxin 16-Glucuronide => D-glucuronate + h + Digoxin
- VMH DIGOXIN_GLC_GLCAASEepp: Water + Digoxin 16-Glucuronide => D-glucuronate + h + Digoxin
